Regulator: DMTF1 (cyclin D binding myb like transcription factor 1)
Species: Homo sapiens
Database: CollecTRI2
Regulator class: DNA-binding transcription factor
Content: signed links from curated resources and from text mining of abstracts (ExTRI2); counts in brackets are statements of an increase or a decrease

Activated targets (17):
- WNT3A (Wnt family member 3A): ExTRI2; PMID 31816999
- ADM (adrenomedullin): GOA, SIGNOR (3 up, 0 down); PMID 19816943
- JUNB (JunB proto-oncogene, AP-1 transcription factor subunit): GOA, SIGNOR, Pavlidis2021 (4 up, 0 down); PMID 19816943
- THBS1 (thrombospondin 1): SIGNOR, Pavlidis2021 (3 up, 0 down); PMID 19816943
- SP7 (Sp7 transcription factor): ExTRI2; PMID 31816999
- BMP2 (bone morphogenetic protein 2): ExTRI2; PMID 31816999
- TP53 (tumor protein p53): ExTRI2 (3 up, 0 down); PMID 33686550, 12928149, 23045280
- MBD1 (methyl-CpG binding domain protein 1): SIGNOR (2 up, 0 down); PMID 19816943
- DSPP (dentin sialophosphoprotein): SIGNOR (2 up, 0 down); PMID 23349460
- BCL3 (BCL3 transcription coactivator): GOA, SIGNOR (3 up, 0 down); PMID 19816943
- MDM2 (MDM2 proto-oncogene): ExTRI2; PMID 33686550
- CDKN2A (cyclin dependent kinase inhibitor 2A): ExTRI2, NTNU Curated (3 up, 1 down); PMID 15601844, 17546045, 21062982, 26187004, 30100063, 33686550
- AREG (amphiregulin): GOA, SIGNOR, Pavlidis2021 (4 up, 0 down); PMID 19816943
- SRSF2 (serine and arginine rich splicing factor 2): ExTRI2; PMID 33123591
- EGR1 (early growth response 1): GOA, SIGNOR, Pavlidis2021 (4 up, 0 down); PMID 19816943
- CDKN1A (cyclin dependent kinase inhibitor 1A): ExTRI2, NTNU Curated (2 up, 0 down); PMID 22039255
- PTEN (phosphatase and tensin homolog): ExTRI2; PMID 33686550

Repressed targets (3):
- FUT4 (fucosyltransferase 4): ExTRI2; PMID 32670359
- GAS1 (growth arrest specific 1): SIGNOR (0 up, 3 down); PMID 19816943
- ECT2 (epithelial cell transforming 2): SIGNOR (0 up, 3 down); PMID 19816943
